Equation: theobromine + NADH + O2 + H(+) = 7-methylxanthine + formaldehyde + NAD(+) + H2O
Left side:
- theobromine: CHEBI:28946; formula C7H8N4O2, charge 0; SMILES Cn1cnc2c1c(=O)[nH]c(=O)n2C
- NADH [NADH(2−)]: CHEBI:57945; formula C21H27N7O14P2, charge -2; SMILES NC(=O)C1=CN([C@@H]2O[C@H](COP(=O)([O-])OP(=O)([O-])OC[C@H]3O[C@@H](n4cnc5c(N)ncnc54)[C@H](O)[C@@H]3O)[C@@H](O)[C@H]2O)C=CC1
- O2 [dioxygen]: CHEBI:15379; formula O2, charge 0; SMILES O=O
- H(+) [hydron]: CHEBI:15378; formula H, charge 1; SMILES [H+]
Right side:
- 7-methylxanthine: CHEBI:48991; formula C6H6N4O2, charge 0; SMILES Cn1cnc2[nH]c(=O)[nH]c(=O)c21
- formaldehyde: CHEBI:16842; formula CH2O, charge 0; SMILES C=O
- NAD(+) [NAD(1−)]: CHEBI:57540; formula C21H26N7O14P2, charge -1; SMILES NC(=O)c1ccc[n+]([C@@H]2O[C@H](COP(=O)([O-])OP(=O)([O-])OC[C@H]3O[C@@H](n4cnc5c(N)ncnc54)[C@H](O)[C@@H]3O)[C@@H](O)[C@H]2O)c1
- H2O [water]: CHEBI:15377; formula H2O, charge 0; SMILES O
Reaction SMILES (left to right): CN1C=NC2=C1C(=O)NC(=O)N2C.NC(=O)C1=CN([C@@H]2O[C@H](COP(=O)([O-])OP(=O)([O-])OC[C@H]3O[C@@H](N4C=NC5=C4N=CN=C5N)[C@H](O)[C@@H]3O)[C@@H](O)[C@H]2O)C=CC1.O=O.[H+]>>CN1C=NC2=C1C(=O)NC(=O)N2.[H]C([H])=O.NC(=O)C1=CC=C[N+]([C@@H]2O[C@H](COP(=O)([O-])OP(=O)([O-])OC[C@H]3O[C@@H](N4C=NC5=C4N=CN=C5N)[C@H](O)[C@@H]3O)[C@@H](O)[C@H]2O)=C1.[H]O[H]
Status: approved, chemically balanced.

Enzymes curated in Swiss-Prot (1 proteins, 1 organisms):
- Pseudomonas putida (Arthrobacter siderocapsulatus): ndmB (H9N290; experimental; PMID:22328667)

Literature: PMID:17009088, PMID:22328667, PMID:20966097

Enzyme classification: EC 1.14.13.179, methylxanthine N(3)-demethylase
Cross-references: MetaCyc RXN-11516; KEGG R07961
Rhea entry RHEA:30319.
